Relations of Homo sapiens LINC00379 in Comparative Toxicogenomics Database, through Pathway Commons

LINC00379 is affected by bisphenol A [PMID 31601247]; fulvestrant [PMID 31601247].